Localization of AKAPs in T cells
Molecular Mechanisms for cAMP-Mediated Immunoregulation in T cells – Role of Anchored Protein Kinase A Signaling Units. Vanessa L. Wehbi, et al. Front Immunol. 2016;7:222. PMC4896925, F2

Localization of AKAPs in T cells. (A) Left: schematic diagram of an AKAP anchoring PKA through hydrophobic interaction between the amphipathic helical region of AKAP and the N-terminal dimerization region of the two R subunits of PKA. When cAMP binds to the R subunit, the C subunit of PKA is activated and released to phosphorylate nearby substrates. The AKAP signaling scaffold also typically has additional binding sites for other signaling proteins, such as kinases, phosphatases, phosphodiesterases, or potential substrates. Finally, the AKAP target the supramolecular signaling complex to the appropriate subcellular compartment via protein–protein or protein–lipid interactions. Right: ribbon representation of the NMR structure of the regulatory subunit (green) in complex with the AKAP amphipathic helix peptide (pink) [modified from ()]. (B) AKAPs target PKA to specific compartments in T cells, including the plasma membrane (PM), mitochondria, endoplasmic reticulum, Golgi, nucleus, and centrosome. The same AKAP can be found in different compartments, as illustrated by the presence of D-AKAP-1 both in mitochondria and the endoplasmic reticulum and by finding AKAP450 in the Golgi and at the centrosome. AKAPs bind to specific partners and, hence, define specific supramolecular complex at discrete subcellular locales. For example, besides targeting PKA AKAP79 was shown to interact with beta 2-adrenergic receptor (β2AR) and calcineurin (CaN) at the plasma membrane and AKAP450 with PP1 and PP2A to the Golgi and the centrosome area. The role of each AKAP in T cells has not yet been reported. AKAP450 appears to be needed for early events as CD3, LAT, and Vav1 activation as well as late events as IL-2 production but the mechanism is still not determined. However, studies of the role of ezrin and AKAP79 have delineated their functions in downregulation of T-cell function by dampening signaling through the TCR pathway at the level of inhibition of Lck activity or by blocking IL-2 production through the inhibition of the CaN phosphatase activity, respectively.

Text mining of the figure suggests these Homo sapiens genes: CD4, AR, CAT
